Relations of Homo sapiens PKP4 in Comparative Toxicogenomics Database, through Pathway Commons
Pathway Commons computed the links between genes from records about chemicals. Many just mean that two genes share a chemical or a treatment in the cited papers.

PKP4 has its expression controlled by NOG [PMID 27188386].
PKP4 is affected by 2,3,7,8-tetrachlorodibenzodioxine [PMID 20106945, 21215274, 21632981]; 2-methylcholine [PMID 21179406]; 2-palmitoylglycerol [PMID 37199045]; CGP 52608 [PMID 28238834]; FR900359 [PMID 37730182]; acrolein [PMID 32699268, 32845096]; aflatoxin B1 [PMID 20106945, 27153756]; all-trans-retinoic acid [PMID 15498508, 33167477]; alpha-pinene [PMID 32699268]; aristolochic acid A [PMID 33212167]; atrazine [PMID 22378314]; benzo[a]pyrene [PMID 20106945, 21632981, 27901495]; benzo[a]pyrene diol epoxide I [PMID 19150397, 20382639]; bisphenol A [PMID 33376534]; butanal [PMID 26079696]; cadmium atom [PMID 23369406, 35301059]; caffeine [PMID 35688186]; calcitriol [PMID 21592394]; cobalt dichloride [PMID 19320972]; copper(II) sulfate [PMID 19549813]; coumarin [PMID 35688186]; cyclosporin A [PMID 21865292, 25562108]; dorsomorphin [PMID 27188386]; doxorubicin [PMID 29803840]; entinostat [PMID 26272509, 27188386].
PKP4 is affected by formaldehyde [PMID 23649840]; indometacin [PMID 16984733]; levonorgestrel [PMID 19074003]; methylarsonous acid [PMID 24625837]; methylmercury chloride [PMID 23179753, 26272509, 27188386]; ozone [PMID 32699268, 32845096]; paracetamol [PMID 21420995]; quercetin [PMID 21632981, 35688186]; sunitinib [PMID 31533062]; tamibarotene [PMID 15498508]; tert-butyl hydroperoxide [PMID 15336504]; testosterone [PMID 21592394]; testosterone undecanoate [PMID 19074003]; volatile organic compound [PMID 32699268]; zoledronic acid [PMID 24714768].
PKP4 is in a complex with RORA.